Participants:
- a ganglioside Ac-O-7-GD1b [β-D-galactosyl-(1→3)-N-acetyl-β-D-galactosaminyl-(1→4)-[N-acetyl-7-O-acetylneuraminosyl-(2→8)-α-N-acetylneuraminosyl-(2→3)]-β-D-galactosyl-(1→4)-β-D-glucosyl-(1↔1')-ceramide(2−)]: CHEBI:230548; formula C54H84N4O40R2, charge -2; SMILES [1*][C@@H](O)[C@H](CO[C@@H]1O[C@H](CO)[C@@H](O[C@@H]2O[C@H](CO)[C@H](O[C@@H]3O[C@H](CO)[C@H](O)[C@H](O[C@@H]4O[C@H](CO)[C@H](O)[C@H](O)[C@H]4O)[C@H]3NC(C)=O)[C@H](O[C@]3(C(=O)[O-])C[C@H](O)[C@@H](NC(C)=O)[C@H]([C@H](O)[C@@H](CO)O[C@]4(C(=O)[O-])C[C@H](O)[C@@H](NC(C)=O)[C@H]([C@H](OC(C)=O)[C@H](O)CO)O4)O3)[C@H]2O)[C@H](O)[C@H]1O)NC([2*])=O
- a ganglioside Ac-O-8-GD1b [β-D-galactosyl-(1→3)-N-acetyl-β-D-galactosaminyl-(1→4)-[N-acetyl-8-O-acetylneuraminosyl-(2→8)-α-N-acetylneuraminosyl-(2→3)]-β-D-galactosyl-(1→4)-β-D-glucosyl-(1↔1')-ceramide(2−)]: CHEBI:231266; formula C54H84N4O40R2, charge -2; SMILES [1*][C@@H](O)[C@H](CO[C@@H]1O[C@H](CO)[C@@H](O[C@@H]2O[C@H](CO)[C@H](O[C@@H]3O[C@H](CO)[C@H](O)[C@H](O[C@@H]4O[C@H](CO)[C@H](O)[C@H](O)[C@H]4O)[C@H]3NC(C)=O)[C@H](O[C@]3(C(=O)[O-])C[C@H](O)[C@@H](NC(C)=O)[C@H]([C@H](O)[C@@H](CO)O[C@]4(C(=O)[O-])C[C@H](O)[C@@H](NC(C)=O)[C@H]([C@H](O)[C@@H](CO)OC(C)=O)O4)O3)[C@H]2O)[C@H](O)[C@H]1O)NC([2*])=O
Reaction SMILES (left to right): [1*][C@@H](O)[C@H](CO[C@@H]1O[C@H](CO)[C@@H](O[C@@H]2O[C@H](CO)[C@H](O[C@@H]3O[C@H](CO)[C@H](O)[C@H](O[C@@H]4O[C@H](CO)[C@H](O)[C@H](O)[C@H]4O)[C@H]3NC(C)=O)[C@H](O[C@]3(C(=O)[O-])C[C@H](O)[C@@H](NC(C)=O)[C@]([H])([C@H](O)[C@@H](CO)O[C@]4(C(=O)[O-])C[C@H](O)[C@@H](NC(C)=O)[C@]([H])([C@H](OC(C)=O)[C@H](O)CO)O4)O3)[C@H]2O)[C@H](O)[C@H]1O)NC([2*])=O>>[1*][C@@H](O)[C@H](CO[C@@H]1O[C@H](CO)[C@@H](O[C@@H]2O[C@H](CO)[C@H](O[C@@H]3O[C@H](CO)[C@H](O)[C@H](O[C@@H]4O[C@H](CO)[C@H](O)[C@H](O)[C@H]4O)[C@H]3NC(C)=O)[C@H](O[C@]3(C(=O)[O-])C[C@H](O)[C@@H](NC(C)=O)[C@]([H])([C@H](O)[C@@H](CO)O[C@]4(C(=O)[O-])C[C@H](O)[C@@H](NC(C)=O)[C@]([H])([C@H](O)[C@@H](CO)OC(C)=O)O4)O3)[C@H]2O)[C@H](O)[C@H]1O)NC([2*])=O
Status: preliminary, chemically balanced.

Literature: PMID:23226505

These participants make up RHEA:79815: a ganglioside Ac-O-7-GD1b = a ganglioside Ac-O-8-GD1b
Comment: This reaction can occur spontaneously
General form of 1 reaction(s):
- a ganglioside Ac-O-7-GD1b(d18:1(4E)) = a ganglioside Ac-O-8-GD1b(d18:1(4E)) (RHEA:79931)
